Organism: Mus musculus

Ligands in cell-cell communication lists:
1. Il1rn (Interleukin-1 receptor antagonist protein): listed by OmniPath ligrecextra; inhibition

Receptor: Il1a
Protein name: Interleukin-1 alpha